BW 175
Homo sapiens, Comparative Toxicogenomics Database, MeSH C059042

Interactions in context:
- BW 175 binds to and results in decreased activity of REN protein (PMID 8149456)
